Curated chemical-gene interactions, Comparative Toxicogenomics Database
Organism: Danio rerio

Effects on cell and tissue processes:
- alpha-Tocopherol inhibits the reaction [the compound results in increased apoptotic process], in Embryo, Nonmammalian, Cells (PMID 19263520)
- the compound results in increased apoptotic process, in Embryo, Nonmammalian, Cells (PMID 19263520)

Compound: Amitriptyline (MeSH D000639)
